L-kynurenine degradation in Bacillus cereus (strain ATCC 14579 / DSM 31 / CCUG 7414 / JCM 2152 / NBRC 15305 / NCIMB 9373 / NCTC 2599 / NRRL B-3711)

Class: Amino-acid degradation

Sub-pathway: L-alanine and anthranilate from L-kynurenine
Step 1 of 1: Kynureninase, gene kynU (BC_2759), UniProt Q81CK0, EC 3.7.1.3
  L-kynurenine + H2O = anthranilate + L-alanine + H(+) [RHEA:16813]
  3-hydroxy-L-kynurenine + H2O = 3-hydroxyanthranilate + L-alanine + H(+) [RHEA:25143]
  Cofactors: pyridoxal 5'-phosphate
  Function: Catalyzes the cleavage of L-kynurenine (L-Kyn) and L-3-hydroxykynurenine (L-3OHKyn) into anthranilic acid (AA) and 3-hydroxyanthranilic acid (3-OHAA), respectively.
  Evidence for the pathway: by sequence model
